Regulated entity: GUCY2C
Type: protein
Organism: Homo sapiens
Identifier: P25092
Protein name: Guanylyl cyclase C

Curated causal relations that act on it:
1. GUCA2A (Guanylin) up-regulates GUCY2C by binding.
  Evidence (PMID 10845107; Homo sapiens): Guanylins activate two receptors, gc-c and ok-gc, which are expressed in intestine and/or kidney
2. GUCA2B (Guanylate cyclase activator 2B) up-regulates GUCY2C by binding.
  Evidence (PMID 10845107; Homo sapiens): Guanylins activate two receptors, gc-c and ok-gc, which are expressed in intestine and/or kidney.